Organism: Bordetella parapertussis (strain 12822 / ATCC BAA-587 / NCTC 13253)

Member: Glycerol-3-phosphate dehydrogenase [NAD(P)+], gene gpsA (BPP0291), UniProt Q7W1R0, EC 1.1.1.94
  dihydroxyacetone phosphate + NADH + H(+) => sn-glycerol 3-phosphate + NAD(+) [RHEA:11092]
  dihydroxyacetone phosphate + NADPH + H(+) => sn-glycerol 3-phosphate + NADP(+) [RHEA:11096]
  Location: Cytoplasm
  Evidence for the pathway: by sequence model

Pathway: glycerophospholipid metabolism (membrane lipid metabolism) in Bordetella parapertussis (strain 12822 / ATCC BAA-587 / NCTC 13253).
